PGK1: pathway-derived functional interactions
Reactome functional interaction network. Organism: Homo sapiens.

- PGK1 is acted on by [expression control] ATF1, HIF1A, JUND, MYC, NFIC, RAD21, TCF12.